Type: protein
Organism: Homo sapiens

Targets:
[this protein] up-regulates Neurite_outgrowth (phenotype) (indirect). PMID 14565977
[this protein] up-regulates the activity of ARF6 as a guanine nucleotide exchange factor. PMID 14565977

Regulator: CYTH2
Identifier: Q99418
Protein name: Cytohesin-2